Spatial-Temporal Patterns and Inflammatory Factors of Bone Matrix Remodeling
Spatial-Temporal Patterns and Inflammatory Factors of Bone Matrix Remodeling. Jiechen Wang, et al. Stem Cells Int. 2021;2021:4307961. PMC8580647, F4

The main regulatory pathways of TGF-β and BMP in bone ECM. TGF-β is produced predominantly by osteoblasts and deposited into the matrix with LAP. Activated TGF-β requires osteoclastic bone resorption by dislodging LAP []. Smad2/3 is phosphorylated and connects with Smad4 when TGF-β combines with its receptors. The complex of Smad2/3 with Smad4 could transport into the upstream of Col1α and into other target gene transcription start sites. The complex upregulates gene expressions to promote collagen production [, ], and it is inhibited by Smad7. The phosphorylated Smad2/3 could inhibit the expression of Runx2 by combining with HDACs []. On the other hand, TGF-β influences Runx2 expression to suppress bone mineralization and osteogenesis by the MAPK pathway, independent of Smad3. The p38 MAPK pathway directly regulates the expression of Runx2. And the MAPK-ERK pathway reduces the expression of Runx2 by upregulating SMAD ubiquitination regulatory factor 1 (SMURF1) [, ]. BMP could improve the expression of Runx2 by Smad1/5/8 and Smad4 or the p38 MAPK pathway for regulating skeleton formation [, ]. And the process of the combination of Smad4 could suppress the formation of the Smad2/Smad3/Smad4 complex. TGF-β: transforming growth factor β; HDACs: histone deacetylases; ERK1/2: extracellular signal-regulated kinase 1/2; MKK: mitogen-activated protein kinase kinase; TAK1: transforming growth factor-activated kinase 1; SMURF1: SMAD ubiquitination regulatory factor 1; BMP: bone morphogenetic protein; LAP: latency-associated protein; RANKL: receptor activator of nuclear factor kappa B ligand.

Automatic matches of the figure's words to Homo sapiens gene names (unchecked): TGFA, LAP, SMAD7, SMAD2, SMAD4, RUNX2, SMAD1
